Curated chemical-gene interactions, Comparative Toxicogenomics Database
Organism: Mus musculus

The compound results in increased expression of mRNA:
- Aaas, Aars1, Abcb1b, Abcb7, Abcb8, Abcc4, Abcf1, Abcf2, Abhd2, Acat3, Acbd7, Acod1, Acot7, Acsl4, Actg1, Actl6a, Actr3b, Ada, Adam19, Adamts2, Adamts4, Adamts8, Adap1, Adarb1, Adgrf1, Adk, Adora2b, Adprh, Adsl, Adss2, Aff3, Afg3l1, Agfg1, Agps, Ahcy, Aicda, Aifm1, Ak2, Akr1c18, Alcam, Aldoc, Alg13, Alk, Alox15, Alpl, Alyref, Anapc5, Ankle1, Ankrd27, Ankrd52, Anln, Anp32b, Anp32e, Anxa2, Anxa8, Aoc1, Ap1g1, Ap2b1, Apex1, Aprt, Arap2, Arhgap11a, Arih1, Arl5a, Arsi, Asb1, Asb2, Ascc2, Asf1a, Asf1b, Ash2l, Aspm, Asxl1, Atad2, Atad3a, Atad5, Atf6, Atg7, Atic, Atp2a2, Atp5f1b, Auh, Aurka, Aurkb, Avpr1a, B4galnt4, Bag2, Bak1, Bank1, Bard1, Batf, Baz1a, Baz1b, Bcat1, Bcl11a, Bcl2l11, Bcl2l13, Bdh1, Bfsp2, Bid, Birc5, Blk, Blm, Bpnt2, Brca1, Brca2, Bri3bp, Brip1, Btbd19, Bub1, Bub1b, Bub3, Bysl, Bzw1, Bzw2, C1qbp, Cad, Camk4, Cap1, Caprin1, Ca5b, Carhsp1, Casp3, Casp8ap2, Cbl, Cbx3, Cbx5, Ccar1, Ccdc34, Ccl17, Ccl20, Ccn4, Ccn5, Ccna2, Ccnb1, Ccnb1ip1, Ccnb2, Ccne1, Ccne2, Ccnf, Ccnh, Ccnk, Ccr3, Ccr4, Cct2, Cct3, Cct4, Cct5, Cct6a, Cct6b (PMID 19042947)
- Cct7, Cd14, Cd160, Cd200r3, Cd22, Cd28, Cd300e, Cd38, Cd5l, Cdc20, Cdc25a, Cdc25b, Cdc25c, Cdc34, Cdc45, Cdc6, Cdc7, Cdca2, Cdca3, Cdca4, Cdca5, Cdca7, Cdca8, Cdh15, Cdh3, Cdk1, Cdk2, Cdk2ap1, Cdk4, Cdk5r1, Cdk6, Xtbd1, Cdkn2c, Cdkn3, Cds2, Cdt1, Cdv3, Cenpa, Cenpe, Cenph, Cenpi, Cenpk, Cenpl, Cenpm, Cenpn, Cenpp, Cenps, Cenpt, Cenpu, Cenpw, Cep55, Cep83, Cep85, Cep89, Cfi, Chaf1a, Chaf1b, Chchd3, Chchd4, Chek1, Chek2, Chl1, Chtf18, Ciao2a, Cinp, Cisd1, Cit, Ckap2, Ckap2l, Ckap5, Cks1b, Cks2, Clasp1, Cldn15, Clec4a2, Clec4b1, Clec4e, Clec7a, Clspn, Cmtm4, Cnot1, Cnot11, Cnot9, Cnp, Cntf, Cntrob, Col12a1, Col18a1, Col1a1, Col26a1, Col4a1, Col4a2, Col5a2, Col5a3, Col8a1, Cops5, Coq7, Coro2a, Cphx1, Cpne5, Cpox, Cpxm1, Creld2, Cs, Cse1l, Csk, Csl, Csnk1d, Cst7, Cstf2, Cthrc1, Ctla4, Ctnnbl1, Ctps1, Ctsc, Cxcr3, Cxcr5, Cyb5b, Cyfip2, Cyp51, Cytip, Dapp1, Dbf4, Dck, Dctd, Dctpp1, Ddx1, Ddx19a, Ddx21, Ddx28, Ddx39a, Ddx39b, Ddx46, Dek, Dennd4a, Depdc1a, Depdc1b, Dera, Desi1, Desi2, Dhcr24, Dhcr7, Dhfr, Dhrs13, Dhx38, Diaph3, Dip2b, Dis3, Dkkl1, Dlgap5 (PMID 19042947)
- Dll4, Dna2, Dnah2, Dnajc5, Dnmt1, Dnmt3a, Dock10, Dpy30, Dscc1, Dsn1, Dtl, Dtx1, Dtymk, Dusp10, Dusp4, Dut, Dynll2, E2f1, E2f2, E2f3, E2f7, E2f8, Eaf2, Ebna1bp2, Ecd, Ect2, Edem1, Eea1, Eef1d, Eef1e1, Eef2, Eftud2, Egr2, Egr4, Eif1ax, Eif2b1, Eif2s1, Eif2s2, Eif2s3x, Eif3b, Eif3c, Eif3i, Eif3l, Eif4a1, Eif4e2, Eif4enif1, Eif4g1, Eif5a, Elac2, Elf1, Eloa, Elp2, Eme1, Emilin2, Emp1, Endou, Eno1, Enoph1, Enpp1, Epb41, Epdr1, Ercc6l, Ero1a, Erp44, Esco2, Espl1, Etf1, Etv4, Etv6, Evi5l, Ewsr1, Exo1, Exoc2, Exosc2, Exosc3, Exosc8, Eya3, Ezh2, F10, F2rl3, F7, Fabp7, Fam107b, Fam161b, Fam185a, Fam72a, Sack1d, Fanca, Fancd2, Fanci, Fancm, Farsb, Fblim1, Fbn1, Fbn2, Fbxo5, Fbxo7, Fbxw13, Fcgr2b, Fdft1, Fdps, Fen1, Fermt3, Ffar2, Fh1, Fhl2, Fignl1, Fjx1, Fkbp1a, Fnbp1, Foxk2, Foxm1, Fpr2, Frzb, Ftsj3, Fxyd4, Fzr1, G2e3, G3bp1, Gabpa, Gadd45gip1, Galk1, Galns, Gapdh, Gar1, Gart, Gata3, Gatad1, Gcat, Gemin4, Gemin5, Gemin6, Gen1, Get4, Gfm1, Gfm2, Gfpt1, Ggt1, Gins1, Gins2, Gle1, Glrx, Gmnn, Gmps, Gng2, Gnl3, Gnpda1, Golt1b, Got1, Got2 (PMID 19042947)
- Gpam, Gpn2, Gpr15, Gpr183, Gpsm2, Grwd1, Gspt1, Gstcd, Gstt2, Gstt4, Gtf2h3, Gtse1, Gtsf1, Gyg1, Gzma, Gzmb, Gzmd, Gzmk, H1f1, H1f10, H1f3, H1f4, H1f5, H2ac1, H2ac10, H2ac13, H2ac15, H2ac20, H2ac23, H2ac25, H2ac4, H2ac8, H2aj, H2ax, H2az1, H2-DMb2, H3c1, H4c1, H4c14, H4c16, H4c4, H4c6, Hars1, Haspin, Hat1, Haus1, Hcfc1, Hdgf, Heatr1, Heatr5b, Hectd2, Heg1, Hells, Hif1a, Hipk2, Hirip3, Hivep2, Hmbs, Hmga1, Hmgb2, Hmgb3, Hmgcr, Hmgcs1, Hmgn2, Hmmr, Hnrnpa1, Hnrnpa2b1, Hnrnpa3, Hnrnpab, Hnrnpd, Hnrnpll, Hnrnpu, Hprt1, Hsp90aa1, Hsp90ab1, Hspa2, Hspa4, Hspa9, Hspd1, Htr7, Htt, Iars1, Icos, Ide, Idh3a, Idi1, Ifitm6, Igf2bp3, Igfbp2, Igh, Ighg, Ighm, Ighv1-54, Ighv1-9, Igh-VX24, Igk-V1, Igkv19-93, Igkv3-4, Igkv4-55, Igkv4-57-1, Igkv4-70, Igkv4-91, Igkv6-14, Iglv1, Ikzf3, Il12rb1, Il12rb2, Il1rn, Il21, Il2ra, Il2rb, Il3, Il33, Il4ra, Il6, Ilf3, Impa2, Impdh2, Incenp, Inhbb, Ino80c, Ino80e, Ints1, Ints7, Ipmk, Ipo5, Ipo7, Ipp, Iqcg, Iqgap3, Irf4, Itgal, Itgax, Itgb1, Itpa, Kars1, Katnb1, Kcne4, Kcnj10, Kcnk5, Kctd5, Kdm2b, Kdm4a, Khdrbs1, Kif11, Kif14, Kif15, Kif18a, Kif18b, Kif20a (PMID 19042947)
- Kif20b, Kif22, Kif23, Kif26b, Kif2c, Kif4, Kif9, Kifc1, Klhdc10, Klhdc4, Klhl25, Klra2, Klrc3, Kmt5a, Knl1, Knstrn, Kntc1, Kpna2, Kpna3, Kpna6, Lag3, Lamc2, Lancl3, Larp1, Lax1, Lcp1, Ldha, Lgals1, Lgals7, Lgr5, Lig1, Lig3, Lipc, Lman1, Lmnb1, Lmnb2, Lmtk2, Lnpk, Lox, Loxl1, Loxl2, Lpxn, Lrpprc, Lrr1, Lrrc59, Lrrk2, Lsm11, Lsm12, Lsm2, Lsm3, Lss, Lxn, Lyar, Lzic, Mad2l1, Magoh, Map2k3, Map6, Mapk1, Mapk6, Mapre2, Mars1, Mastl, Mbd4, Mbnl3, Mcm10, Mcm2, Mcm3, Mcm4, Mcm5, Mcm6, Mcm7, Mcm8, Mcmbp, Mcph1, Mcpt1, Mcpt8, Mdh2, Meaf6, Mef2b, Mef2c, Melk, Metap2, Metrn, Mfsd2a, Mif, Mis18bp1, Mki67, Mlec, Mlf1, Mmab, Mme, Mmp10, Mms22l, Mns1, Mogs, Mphosph9, Mre11a, Mrpl18, Mrpl20, Mrpl28, Mrpl35, Mrpl45, Mrps22, Mrps27, Mrps7, Mrto4, Ms4a1, Mtbp, Mtch2, Mtfr2, Mthfd1, Mthfd1l, Mthfd2, Mtmr14, Mtmr3, Mtor, Mtpn, Mtr, Mvd, Mvk, Mxd3, Myb, Mybbp1a, Mybl2, Myc, Myef2, Myl4, Myo1f, N4bp1, Naa10, Naa15, Naa40, Nans, Napsa, Nasp, Nat10, Ncapd2, Ncapg, Ncapg2, Ncaph, Ncaph2, Ncbp1, Nucleolin, Ncoa2, Ncoa3, Ndc1, Ndc80, Nde1, Ndufab1 (PMID 19042947)
- Neil1, Neil3, Nek2, Nelfe, Nemp1, Nf2, Nfatc1, Nfatc2ip, Nfil3, Nfs1, Nhlrc2, Ninj2, Nln, Nlrx1, Nme1, Nmt1, Nnat, Noa1, Noc2l, Noc4l, Nop2, Nol9, Nhp2, Nolc1, Nop14, Nphp4, Npm1, Npm3, Nrf1, Nsd2, Nsdhl, Nsf, Nsl1, Nsun2, Nt5dc2, Nts, Nucks1, Nudc, Nudcd2, Nudt1, Nudt21, Nudt5, Nuf2, Nup133, Nup160, Nup188, Nup205, Nup37, Nup43, Nup50, Nup58, Nup62, Nup93, Nusap1, Nutf2, Odc1, Odf2, Oip5, Ola1, Opn3, Orc1, Orc6, Otub2, Otud6b, Otulin, Oxsr1, Pa2g4, Pabir2, Pabpc4, Padi4, Paics, Palb2, Parp1, Pask, Pax5, Paxip1, Pbk, Pcid2, Pcna, Pcyox1l, Pdap1, Pdcd1, Pdcd1lg2, Pde12, Pdk3, Pdpn, Pdss1, Pdxk, Pfas, Pfkl, Pfkp, Pgam1, Pgd, Pgk1, Phb2, Phf19, Phf5a, Phgdh, Pidd1, Pik3c2b, Pimreg, Pin1, Pipox, Pkd2l2, Pkib, Pkm, Pkmyt1, Plac8, Plaur, Plcl1, Plekhb2, Plekhg4, Plk1, Plk4, Plscr1, Pmf1, Pmm1, Pmvk, Pno1, Poc1a, Podnl1, Pola1, Pola2, Pold1, Pold2, Pold4, Pole, Pole2, Pole3, Polh, Polq, Polr1b, Rpa2, Polr1e, Polr3k, Pom121, Pop1, Popdc2, Pou2f2, Ppa1, Ppat, Ppid, Ppif, Ppih, Ppil1, Ppm1g, Ppp1cc, Ppp1r8, Ppp2r5c, Ppp3cc, Ppp5c (PMID 19042947)
- Prag1, Prc1, Prelid2, Prelid3b, Prep, Prim1, Prkar2a, Prkca, Prmt1, Prmt5, Prmt6, Prmt7, Prpf18, Prpf31, Prpf8, Prps1, Prps2, Prr11, Prr3, Psat1, Psma4, Psmb7, Psmc1, Psmc3ip, Psmc4, Psmc5, Psmd12, Psmd13, Psmd14, Psmd2, Psmd7, Psme3, Psmg2, Pspc1, Psph, Psrc1, Ptbp1, Ptcra, Ptpn13, Ptpn7, Ptrh1, Pttg1, Pum3, Pus7, Pycard, Pycr3, Pygb, Pyy, Rab10, Rab27a, Rab38, Rab8b, Rabggtb, Racgap1, Rad51, Xrcc2, Rad51ap1, Rad51b, Rad51c, Rad54b, Rad54l, Ran, Ranbp1, Rangap1, Rangrf, Rars1, Rasl2-9, Rbbp8, Mak16, Rbm14, Rbmxl1, Rcc1, Rcc2, Rcl1, Recql4, Recql5, Reep4, Rfc2, Rfc3, Rfc4, Rfc5, Rfwd3, Rgs8, Rhobtb2, Rif1, Rilpl2, Rnaseh2b, Rnf26, Rnf4, Rnf41, Rnpep, Rpf2, Rpl14, Rplp0, Rpp30, Rps24, Rpsa, Rras2, Rrm1, Rrm2, Rrp1b, Rrp9, Ddi2, Rtn3, Rundc3b, Runx2, Ruvbl1, Rwdd2b, S100a6, S100pbp, S1pr2, Sae1, Samsn1, Scin, Scn4a, Sdcbp2, Sec23ip, Sec24a, Sel1l, Selp, Senp1, Sephs2, Serpina3n, Serpind1, Serpine1, Set, Sf3a1, Sfpq, Sfrp4, Sft2d2, Sfxn1, Sgo1, SGO2, Sh2d1a, Shcbp1, Shmt1, Shmt2, Siah1b, SIGLEC5, Sirpb1a, Siva1, Ska1, Ska2, Skp2, Sla, Slamf6, Slbp, Slc15a3, Slc16a3, Slc19a1, Slc22a15 (PMID 19042947)
- Slc25a13, Slc25a19, Slc25a37, Slc25a4, Slc25a5, Slc35f2, Slc38a1, Slc39a6, Slc66a1, Slc7a11, Slc9a8, Slco4a1, Smarca5, Smarcc1, Smc1a, Smc2, Smg6, Smg7, Smyd5, Snap29, Snhg3, Snrpa, Snrpa1, Snrpd1, Snrpd2, Snu13, Snx29, Snx5, Snx8, Soat2, Socs3, Socs7, Sorl1, Spag5, Spc24, Spc25, Spdl1, Specc1, Speer3, Speer6-ps1, Spink2, Spn, Sprr2j-ps, Sptlc1, Sqle, Srebf2, Srsf1, Srsf2, Ssr1, Ssr3, Ssrp1, St13, St7, Stard4, Stat4, Stat5b, Stau2, Steap1, Stil, Stip1, Stk35, Stk39, Stmn1, Stoml2, Strap, Sufu, Supt16, Suv39h1, Suv39h2, Syce2, Syncrip, Sypl1, Syt11, Tacc3, Tada2a, Taf5l, Taf6, Tafa3, Tardbp, Tarm1, Tars1, Tbc1d2, Tbc1d31, Tbl1xr1, Tbl3, Tbrg4, Tbx21, Tbxas1, Tcam1, Tcf19, Tcp1, Tctn3, Tdg, Tdp1, Terf2, Tfdp1, Tfrc, Tg, Thbs1, Thbs4, Thg1l, Thoc3, Thoc5, Thoc6, Thop1, Timd2, Timeless, Timm50, Timm8a1, Timp1, Tipin, Tk1, Tlcd1, Tln1, Tmco4, Tmed6, Tmem121, Tmem183a, Tmem97, Tmpo, Tnfrsf11b, Tnfrsf19, Tnfrsf4, Tnfrsf9, Tnn, Tnpo1, Tnpo2, Tomm20, Tomm40, Tomm70a, Tonsl, Top2a, Topbp1, Tpi1, Tpp2, Tpx2, Traip, Trem3, Trim27, Trim37, Trip13, Troap, Trp73, Trpm6, Ttc27, Ttc39b, Ttf2, Ttk, Ttll12, Tuba1c (PMID 19042947)
- Tuba1b, Tuba3a, Tuba4a, Tuba-rs1, Tubb2a, Tubb4a, Tubb4b, Tubb5, Tubb6, Tubg1, Txn1, Txndc11, Txndc5, Tyms, Tyms-ps, U2af1, U2af2, Uba1, Uba2, Ubap2l, Ube2c, Ube2l3, Ube2m, Ube2s, Ube2t, Ube2v2, Ubqln1, Uchl3, Uchl4, Uchl5, Uck2, Uhrf1, Umps, Unc13a, Ung, Urb2, Usp15, Usp37, Usp38, Usp39, Usp5, Utp20, Utp4, Utp6, Vars2, Vat1l, Vcp, Vdac1, Vdr, Vkorc1l1, Vmp1, Vps26b, Vps33a, Wapl, Wdfy2, Wdhd1, Wdr12, Wdr18, Wdr26, Wdr31, Wdr4, Wdr5, Wdr62, Wdr77, Wipf1, Xpnpep1, Xpo4, Xpo5, Xrcc3, Xrcc5, Xrcc6, Ybx1, Ybx3, Ydjc, Ykt6, Ywhab, Ywhae, Zan, Zbed4, Zbtb32, Zdhhc2, Zdhhc24, Zfp106, Zfp207, Zfp239, Zfp473, Zmynd19, Znhit3, Zranb3, Zwilch, Zwint (PMID 19042947)
- Arg2, C1qa, C1qb, C1qc, C3, Ccl6, Ccl8, Ccl9, Ccr1, Ccr5, Cd2, Cd53, Cd83, Chia1, Chil3, Clca1, Clec4a2, Cxcl13, Ddah2, Gatm, Klra3, Mmp12, Muc5ac, Stxbp2, Tff2, Vamp8, Vcam1 (PMID 16141432)
- Ifng, Il4 (PMID 10637130)
- Il10, Il13 (PMID 14599759)
- Il1rl1 (PMID 11708898)
- Stat6 (PMID 20219652)

The compound results in decreased expression of mRNA:
- Abca1, Abca8a, Abca8b, Abcc9, Abcg2, Abhd14b, Abhd3, Ablim2, Ablim3, Acacb, Ackr1, Ackr4, Acy3, Adamtsl3, Adcy9, Adgrf5, Adgrg1, Adgrg2, Adgrl4, Adh1, Adra1b, Afap1l1, Afdn, Agmo, Ago4, Agtr1a, Aire, Akr1c14, Aldh1a3, Alox12, Alox5, Anks6, Aox1, Apod, Apoe, Apol7c, App, Arhgap12, Arhgef26, Arhgef5, Armcx1, Arpp21, Art3, Asah2, Asic1, Asph, Astn1, Atp1a2, Atp2b2, B3galnt1, Bace2, Bambi, Bcan, Bik, Bmp2, Bmp3, Bmp7, Bmpr1a, Boc, Bpifb2, Brinp3, Btc, Btnl9, C1ql3, C1qtnf9, C2, C2cd4b, Cables1, Cachd1, Cacna1d, Cacna2d3, Cadm1, Card10, Cav1, Cav2, Cavin1, Cavin2, Cbr2, Ccbe1, Ccdc85a, Ccl11, Ccl27a, Cd207, Cd209b, Cd209d, Cd209f, Cd209g, Cd300ld3, Cd300lg, Cd36, Cdc42ep1, Cdh2, Cdh4, Cdkn1c, Cfh, Cfhr2, Chdh, Chst1, Chst4, Clcn2, Cldn1, Cldn11, Cldn12, Cldn5, Clec3b, Clec4g, Clgn, Clic5, Clnk, Cma1, Cntn1, Col13a1, Col27a1, Colec11, Colgalt2, Cpa3, Cplx2, Cpne7, Cpq, Cpxm2, Creg2, Crispld2, Crtac1, Crygn, Csgalnact1, Ctnna1, Ctsf, Cxcl12, Cyp26b1, Cyp2d22, Cyp2j6, Cyp2j9, Cyp4b1, Dab2, Dact2, Dbp, Dclk1, Ddit4l, Deptor, Dmrt2, Dmtn, Dnah6, Dnm1, Dpep1, Dpp10, Dpt, Dpyd, Dscam, Ecm2, Efna1 (PMID 19042947)
- Efnb2, Efs, Egfl7, Egflam, Elovl7, Emcn, Enpep, Enpp2, Enpp5, Entpd2, Epb41l1, Epha2, Ephb1, Ephx2, Epn2, Epor, Epyc, Erbb2, Erg, Errfi1, Esr1, Esrrg, Evc, Eya2, F2, F8, Fabp1, Fam135a, Fam161a, Fam171a1, Fam180a, Fam181b, Farp1, Fat4, Fbln1, Fbxl16, Fbxl7, Fermt2, Ffar4, Fgf10, Fgf11, Fgf7, Fgfr2, Fgfrl1, Fibin, Fkbp1b, Fmo1, Fmo2, Fmod, Fndc4, Folr2, Foxf2, Foxred2, Fxyd1, Fxyd2, Fxyd6, Fzd10, Fzd4, Gal3st2, Galnt15, Garnl3, Gas1, Gas6, Gata6, Gchfr, Gdf1, Gdf10, Ggt5, Ggt6, Ghr, Glis1, Glycam1, Gpc3, Gpm6a, Ackr5, Gpr88, Gprasp2, Gprc5c, Gria3, Grin2c, Grin3a, Gsta4, Gstm1, Gstm3, Gulp1, H2-Q1, Hamp2, Hepacam2, Hlf, Hmcn1, Hmgcs2, Hnf1a, Hoxd10, Hs3st3a1, Hunk, Ica1, Id4, Ifnlr1, Igf2, Igfbp3, Igfbp5, Il11ra1, Il17d, Il20ra, Il22ra2, Inmt, Irs1, Itga8, Itgb8, Jag2, Jam3, Jph1, Kank1, Kank3, Kazn, Kcna6, Kcnj16, Kcnq1, Kcns3, Kctd12, Kif26a, Kif5a, Kitl, Klf9, Klhl29, Kndc1, Krt20, Lama3, Laptm4b, Lepr, Lgi2, Lgr4, Lhx8, Lonrf3, Loricrin, Lratd2, Lrfn3, Lrg1, Lrig3, Lrit1, Lrp2, Lrp3, Lrp4, Lrrc17, Lrrc4, Lrrc4c, Ltbp1, Ltbp2, Ltbp4, Lum (PMID 19042947)
- Lzts2, Magi1, Mall, Mamdc2, Maob, Map3k6, Mapk8ip1, Marco, Matn2, Mcoln3, Mcpt4, Meis2, Meltf, Meox2, Met, Mgst1, Mgst3, Mill2, Mlc1, Mmp15, Mmrn1, Morc4, Mpzl1, Mpzl2, Mrc1, Ms4a8a, Msrb3, Msx1, Mterf4, Mthfd2l, Mtus1, Mucl1, Mycn, Myo3b, Myo5b, Nap1l3, Nbea, Nckap5, Ndrg2, Necab2, Nfia, Nfib, Nherf2, Nhsl1, Nkd1, Nkpd1, Npdc1, Nphp3, Nphs1, Nqo1, Nr1d1, Nr2f2, Nrap, Nrn1, Nrxn1, Nrxn2, Ntn4, Ntng1, Ntrk2, Nxpe2, Nxph3, Ogn, Olfml2a, Olig1, Omd, Ophn1, Orm2, Orm3, P3h2, P3h4, Pacsin3, Pard3, Pbx1, Pcdh12, Pcdh17, Pde1a, Pde1c, Pdgfd, Pdlim3, Peli2, Pgm5, Phactr1, Plekha6, Plekhg5, Plekhh3, Plscr2, Pmp22, Pnck, Porcn, Ppl, Ppnr, Ppp1r3c, Ppp1r9a, Prg3, Prkg2, Prkn, Prox1, Prtg, Prune2, Psd2, Ptgds, Ptn, Ptprd, Ptprk, Ptprm, Pyroxd2, Qpct, Rab3il1, Rab6b, Rarb, Rarg, Rasip1, Rasl10a, Rasl11b, Rassf6, Rassf8, Rbbp9, Rbms3, Rbp7, Rcan2, Rerg, Rgma, Rgr, Rgs17, Rgs4, Rgs9, Rhbdl3, Rhobtb3, Rin2, Ripor3, Robo3, Robo4, Rsph9, Rspo1, Rxrg, Ryr3, S100a1, S100a16, Sardh, Sat2, Scamp1, Scara5, Scg3, Scn3b, Scrn1, Sdc2, Selenbp1, Selenbp2, Sema3b, Sema3g (PMID 19042947)
- Sgce, Sgsm1, Sh2d4a, Sh3bgrl2, Sh3gl3, Sh3tc2, Shd, She, Shroom1, Siglec1, Siglech, Six5, Slc12a5, Slc16a12, Slc1a3, Slc22a17, Slc67a1, Slc22a2, Slc22a4, Slc26a10, Slc26a4, Slc2a12, Slc31a2, Slc35d3, Slc36a2, Slc38a4, Slc40a1, Slc43a1, Slc6a13, Slc6a8, Slc7a10, Slco1a5, Slco2b1, Slit3, Snap91, Sncaip, Sncg, Sned1, Snord123, Sobp, Sox13, Sox17, Sp5, Sparcl1, Spats2l, Spin4, Spire1, Spns2, Spry2, Srgap3, Srpx, Srsf12, Ssbp2, St6galnac2, Stab2, Stard13, Stard9, Stc1, Stc2, Sult1a1, Sult5a1, Svip, Svopl, Syde2, Syn2, Syngr1, Syp, Syt1, Syt15, Tac4, Tal1, Tal2, Tanc1, Tbkbp1, Tbx1, Tceal1, Tcerg1l, Tcf15, Tcf3, Tchh, Tef, Tfpi, Tgfa, Tgfbr3, Thra, Thsd7a, Timd4, Tjp1, Tle2, Tlr3, Tmem132c, Tmem205, Tmem255a, Tmem38a, Tmem44, Tmem54, Tnfrsf25, Tns1, Tns2, Tnxb, Tpsb2, Tril, Trim2, Trp63, Trpc3, Tsc22d1, Tshz2, Tspan10, Tspan15, Tspan18, Ttc36, Tuba8, Twist2, Uaca, Unc13b, Unc45b, Ushbp1, Vegfa, Vit, Vldlr, Vsig2, Vsnl1, Vtn, Vwc2, Wif1, Wls, Wnt10a, Wnt11, Wnt3, Wscd1, Wscd2, Wtip, Xlr5a, Yes1, Zc2hc1c, Zdhhc1, Zfp354a, Zfp503, Zfp521, Zfp612, Zfp704, Zg16, Zkscan4 (PMID 19042947)
- Jup, Nos3, Npc2, Pglyrp1, Pigr, Sorbs3, SPRR2A (PMID 16141432)

The compound affects the expression of mRNA:
- Acod1, Aicda, Akr1c18, Ccl6, Ccna2, Ccnb1, Ccne2, Ccr4, Cd207, Cd5l, Cd83, Cdc20, Cdc25c, Cdk1, Clec7a, Col8a1, Cphx1, Ctla4, E2f1, Fabp7, Fxyd4, Gzmb, Ighg, Ighm, Iglv1, Il12b, Il1b, Il21, Il2ra, Il4, Itgav, Lgals7, Mcpt1, Mcpt8, Mki67, Mmp10, Nts, Slpi, Thbs1, Thbs4, Timd2, Timp1, Trpm6 (PMID 22302311)
- Fgl1, Gnaz, Ido1, Jchain, Ly6f, Pla2g5, Reln (PMID 19042947)

The compound results in increased expression of protein:
- Ccl11, Ccl3, Ccl4, Il13, Il5 (PMID 20219652)
- Ifng, Il10, Il4 (PMID 12884401)
- Cxcl2, Tnf (PMID 16675337)
- Il2, Il4ra (PMID 22381623)
- Il4ra (PMID 15922011)

The compound results in decreased methylation of promoter:
- Acot7, Dlg4, Il13, Kcnj1, Pprc1, Rab37, Tex10, Xdh (PMID 24675093)

The compound results in increased methylation of promoter:
- Cyp2d13, Krt27, Lipm, Orm1, Plekhm3 (PMID 24675093)

The compound results in increased secretion of protein:
- Il10, Il4, Il5 (PMID 15588915)

Interactions in context:
- NFE2L2 affects the susceptibility to the compound (PMID 23564646)

Compound: trimellitic anhydride (MeSH C015559)
